4alpha-hydroxymethyl,4beta,14alpha-dimethyl-9beta,19-cyclo-5alpha-ergost-24(241)-en-3beta-ol (cpd23615) in ModelSEED biochemistry

formula C31H52O2, charge 0, mass 456.0; SMILES C=C(CC[C@@H](C)[C@H]1CC[C@@]2(C)[C@@H]3CC[C@H]4[C@](C)(CO)[C@@H](O)CC[C@@]45C[C@@]35CC[C@]12C)C(C)C; InChIKey FQXKPPBUTHZNET-NIGXAPAPSA-N

Synonyms: 24-methylene-9beta-9,19-cyclolanostane-3beta,28-diol; 24-methylenecycloartane-3,28-diol; 4alpha-hydroxymethyl,4beta,14alpha-dimethyl-9beta,19-cyclo-5alpha-ergost-24(24(1))-en-3beta-ol; 9,19-cyclolanostane-3,28-diol, 24-methylene-, (3beta,4alpha)-

MetaCyc CPD-12865; ChEBI 142917

Formed in:
- NADH + O2 + H+ + 24-Methylenecycloartanol + FERRICYTOCHROME-B5 <=> H2O + NAD + 4alpha-hydroxymethyl,4beta,14alpha-dimethyl-9beta,19-cyclo-5alpha-ergost-24(241)-en-3beta-ol + FERROCYTOCHROME-B5 (rxn22237, EC 1.14.13.-)
- O2 + 2 H+ + 24-Methylenecycloartanol + 2 FERROCYTOCHROME-B5 <=> H2O + 4alpha-hydroxymethyl,4beta,14alpha-dimethyl-9beta,19-cyclo-5alpha-ergost-24(241)-en-3beta-ol + 2 FERRICYTOCHROME-B5 (rxn43134)
- O2 + 2 H+ + 24-Methylenecycloartanol + 2 Fe(II)-[cytochrome b5] <=> H2O + 4alpha-hydroxymethyl,4beta,14alpha-dimethyl-9beta,19-cyclo-5alpha-ergost-24(241)-en-3beta-ol + 2 Fe(III)-[cytochrome b5] (rxn54559)
Consumed in:
- NADH + O2 + H+ + 4alpha-hydroxymethyl,4beta,14alpha-dimethyl-9beta,19-cyclo-5alpha-ergost-24(241)-en-3beta-ol + FERRICYTOCHROME-B5 <=> 2 H2O + NAD + 4alpha-formyl,4beta,14alpha-dimethyl-9beta,19-cyclo-5alpha-ergost-24(241)-en-3beta-ol + FERROCYTOCHROME-B5 (rxn22236, EC 1.14.13.-)
- O2 + 2 H+ + 4alpha-hydroxymethyl,4beta,14alpha-dimethyl-9beta,19-cyclo-5alpha-ergost-24(241)-en-3beta-ol + 2 FERROCYTOCHROME-B5 <=> 2 H2O + 4alpha-formyl,4beta,14alpha-dimethyl-9beta,19-cyclo-5alpha-ergost-24(241)-en-3beta-ol + 2 FERRICYTOCHROME-B5 (rxn44274)
- O2 + 2 H+ + 4alpha-hydroxymethyl,4beta,14alpha-dimethyl-9beta,19-cyclo-5alpha-ergost-24(241)-en-3beta-ol + 2 Fe(II)-[cytochrome b5] <=> 2 H2O + 4alpha-formyl,4beta,14alpha-dimethyl-9beta,19-cyclo-5alpha-ergost-24(241)-en-3beta-ol + 2 Fe(III)-[cytochrome b5] (rxn54563)